Compound: Nupharidine
KEGG compound C17463

Properties
Formula: C15H23NO2
Exact mass: 249.1729
Mol weight: 249.3486

Cross-references
CAS: 468-89-3
PubChem: 96023811
ChEBI: 36285
NIKKAJI: J12.023E
